Vanillin Biosynthesis (MetaCyc pathway class)

ModelSEED biochemistry holds 4 reactions in this class.

Broader classes: Phenylpropanoid Derivative Biosynthesis; Secondary Metabolite Biosynthesis

Reactions placed directly in the class:
H2O + 4-Coumarate <=> Acetate + p-Hydroxybenzaldehyde
  RXN-8871.c, rxn25201; EC 3.5.1.-; dG'0 -0.4 +/- 0.4 kcal/mol (eQuilibrator)
O2 + p-Hydroxybenzaldehyde + Reduced-Flavoproteins <=> H2O + H+ + Protocatechualdehyde + Oxidized-Flavoproteins
  RXN-8872.c, rxn25202; EC 1.14.14.1
S-Adenosyl-L-methionine + Protocatechualdehyde <=> S-Adenosyl-homocysteine + H+ + Vanillin
  RXN-8873.c, rxn25203; EC 2.1.1.-
O2 + p-Hydroxybenzaldehyde + Reduced flavin <=> H2O + H+ + Flavin + Protocatechualdehyde
  unnamed reaction, rxn42233